obeticholic acid
Macaca fascicularis, Comparative Toxicogenomics Database, MeSH C464660

Interactions in context:
- obeticholic acid binds to and results in increased activity of NR1H4 protein (PMID 22918042)

Effects on cell and tissue processes:
- obeticholic acid affects cholesterol metabolic process, in Plasma (PMID 22918042)
- [obeticholic acid affects cholesterol metabolic process] which results in decreased abundance of Cholesterol, in Plasma (PMID 22918042)
